Curated chemical-gene interactions, Comparative Toxicogenomics Database
Organism: Mus musculus

Interactions in context:
- GSTA3 protein results in increased glutathionylation of the compound (PMID 9308905)
- GSTM1 protein results in increased glutathionylation of the compound (PMID 9308905)
- GSTP1 protein results in increased glutathionylation of the compound (PMID 9308905)

Compound: benzo(g)chrysene-11,12-dihydrodiol-13,14-epoxide (MeSH C089231)
